Reaction: O2 + 1,2,3-Trihydroxybenzene <-> 2 H2O + Oxidized pyrogallol (SABIO-RK)

Acidobacteriaceae: laccase (EC 1.10.3.2), A0A249JLA1. Source: The first acidobacterial laccase-like multicopper oxidase revealed by metagenomics shows high salt and thermo-tolerance (PMID 28589226).
  O2 + 1,2,3-Trihydroxybenzene => Oxidized pyrogallol + H2O; cofactor Cu2+; rate law Michaelis-Menten; recombinant; pH 5, 25 °C; concentration(1,2,3-Trihydroxybenzene) 0 to 0.02 M, kcat/Km(1,2,3-Trihydroxybenzene) 1.736e+05 M^-1 s^-1, concentration(Cu2+) 5e-05 M, Km(1,2,3-Trihydroxybenzene) 0.00013 M, kcat 22.4 s^-1
Acinetobacter baumannii: laccase (EC 1.10.3.2), D0C997. Source: Multicopper oxidase of Acinetobacter baumannii: Assessing its role in metal homeostasis, stress management and virulence (PMID 32169492).
  1,2,3-Trihydroxybenzene + O2 => Oxidized pyrogallol + H2O; cofactor Cu2+; rate law Michaelis-Menten; recombinant; pH 8, 50 °C; concentration(Cu2+) 5e-05 M, kcat 20 s^-1, concentration(unknown compound) 0.4 mg/ml, Km(1,2,3-Trihydroxybenzene) 0.00011 M, Vmax 0.0002767 mol s^-1 g^-1, kcat/Km(1,2,3-Trihydroxybenzene) 1.8e+05 M^-1 s^-1
Prunus armeniaca: catechol oxidase (EC 1.10.3.1), PPO (O81103). Source: Purification and Characterization of Latent Polyphenol Oxidase from Apricot (Prunus armeniaca L.) (PMID 28812349).
  1,2,3-Trihydroxybenzene + O2 => H2O + Oxidized pyrogallol; tissue fruit; 25 °C; Km(1,2,3-Trihydroxybenzene) 0.011 ± 0.0015 M, concentration(unknown compound) 0.0025 mg/ml, concentration(1,2,3-Trihydroxybenzene) 0 to 0.16 M, kcat/Km(1,2,3-Trihydroxybenzene) 5e+04 ± 1e+04 M^-1 s^-1, kcat 590 ± 90 s^-1
Trametes polyzona: laccase (EC 1.10.3.2). Source: Substrate specificity of a new laccase from Trametes polyzona WRF03 (PMID 33537494).
  O2 + 1,2,3-Trihydroxybenzene => H2O + Oxidized pyrogallol; rate law Michaelis-Menten; pH 5.5, 30 °C; Km(1,2,3-Trihydroxybenzene) 6.06e-05 M, kcat/Km(1,2,3-Trihydroxybenzene) 2.47 M^-1 s^-1, kcat 150 s^-1, Vmax 2.273e-06 mol/s